Organism: Homo sapiens
Category: Metabolic

## Proteins
Cytochrome P450 3A4 (CYP3A4, P08684)

## Compounds and other labels in the diagram
Liver

## Description
Metabolites of Vinflunine are predicted with biotransformer.

## References
PMID 35536252

Pathway: Vinflunine Predicted Metabolism Pathway new (PW176164)